yuehchukene
Mus musculus, Comparative Toxicogenomics Database, MeSH C047409

Effects on cell and tissue processes:
- yuehchukene results in decreased embryo implantation, in Embryo, Mammalian (PMID 2239327)
